Organism: Homo sapiens
Specific function: May act as a zinc-influx transporter (By similarity).

## Gene Ontology
Biological process: zinc ion transport
Cellular component: integral to membrane
Molecular function: metal ion transmembrane transporter activity

Protein: Zinc transporter ZIP9 (gene SLC39A9, UniProt Q9NUM3, HMDBP11942, locus 14q24.1); also called Solute carrier family 39 member 9, Zrt- and Irt-like protein 9, ZIP-9